(3R)-3,4-dihydroxy-1-(phosphonatooxy)butan-2-one (cpd35400) in ModelSEED biochemistry

formula C4H7O7P, charge -2, mass 198.069; SMILES O=C(COP(=O)([O-])[O-])[C@H](O)CO; InChIKey TZCZUVPSFJZERP-GSVOUGTGSA-L

Synonyms: (3R)-3,4-dihydroxy-2-oxobutyl phosphate; 2-dehydro-D-erythrose 1-phosphate; D-erythrulose 1-phosphate; D-glycero-2-tetrulose 1-phosphate

MetaCyc CPD-19135; ChEBI 131767

Formed in:
- NADP + (2R,3S)-4-(phosphonatooxy)butane-1,2,3-triol <=> NADPH + H+ + (3R)-3,4-dihydroxy-1-(phosphonatooxy)butan-2-one (rxn42315, EC 1.1.1.402)
Consumed in:
- (3R)-3,4-dihydroxy-1-(phosphonatooxy)butan-2-one <=> Erythrulose 1-phosphate (rxn42989, EC 5.1.3.38)